Pathway figure: Action Sites and Clinical Application of HIF-1A Inhibitors
Paper: Action Sites and Clinical Application of HIF-1α Inhibitors. Renfeng Xu, et al. Molecules. 2022 Jun;27(11):3426. PMC9182161, F2
Candidate Mus musculus genes, from OCR of the figure and alias matching: ac, Hif1a, Vhl, ras

Caption: The signaling pathways of HIF-1α inhibitors and their actions. HIF-1α inhibitors mainly inhibit HIF-1α activity through the following mechanisms: (1) influence the degradation of HIF-1α; (2) inhibit the DNA transcription and expression of HIF-1α; (3) block the translation activity of mRNA; (4) hinder HIF-1α binding with HRE; (5) impede the formation of HIF-1α transcription complex; and (6) inhibit HIF-1α upstream pathway. Dashed arrows indicate the response under normoxia, solid arrows indicate the response under hypoxia, green arrows indicate the regulation mechanism of HIF-1a self-activity, and black arrows indicate the regulation mechanism of signaling pathway.
